PADI3
Organism: Homo sapiens

Complexes listed under this subunit:
PADI3 x2 [PDB; PDB:7d8n, PDB:7d5r, PDB:7d5v, PDB:7d4y, PDB:7dan, PDB:7d56]